KIAA1614 (Homo sapiens): relations recorded in Comparative Toxicogenomics Database
Gene-to-gene relations here were derived automatically, often by joining two papers through a shared chemical. They need not mean that one gene acts on the other.

KIAA1614 has its expression controlled by DLGAP1-AS2 [PMID 33656867]; KIAA1614-AS1 [PMID 33656867].
KIAA1614 is affected by 2,2',4,4'-Tetrabromodiphenyl ether [PMID 31675489]; 2,4,6-tribromophenol [PMID 31675489]; 2,4-dibromophenyl 2,4,6-tribromophenyl ether [PMID 31675489]; 3,3',5,5'-tetrabromobisphenol A [PMID 31675489]; N(alpha)-methyl-L-tryptophan [PMID 31054353]; Resveratrol [PMID 23557933]; S-(1,2-dichlorovinyl)-L-cysteine [PMID 35811015]; aldehyde [PMID 25014914]; benzo[a]pyrene [PMID 27901495]; bisphenol A [PMID 31601247, 31675489]; decabromodiphenyl ether [PMID 31675489]; ethylparaben [PMID 37690743]; lipopolysaccharide [PMID 35811015]; methylarsonous acid [PMID 24625837]; niclosamide [PMID 36318118].